Ortholog: tyrosine-protein phosphatase non-receptor type 9
KEGG ortholog K18038
Symbol: PTPN9, MEG2
EC: 3.1.3.48

[Functional classification]
- KEGG Orthology (KO) > Brite Hierarchies > Protein families: metabolism > Protein phosphatases and associated proteins
- Enzymes > 3. Hydrolases > 3.1  Acting on ester bonds > 3.1.3  Phosphoric-monoester hydrolases > 3.1.3.48  protein-tyrosine-phosphatase
- Protein phosphatases and associated proteins > Protein tyrosine phosphatases (PTPs) > Class I PTPs (Classical) > Non-receptor PTPs

[Genes in model organisms]
- Homo sapiens (human): PTPN9
- Mus musculus (house mouse): Ptpn9
- Drosophila melanogaster (fruit fly): Ptpmeg2
- Rattus norvegicus (rat): Ptpn9
- Danio rerio (zebrafish): ptpn9a, ptpn9b

[Cross-references]
- GO: 0004726

[References]
- Hao Q et al. Tyrosine phosphatase PTP-MEG2 negatively regulates vascular endothelial growth factor receptor signaling and function in endothelial cells. Am J Physiol Cell Physiol 303:C548-53 (2012) PMID:22763125
